# CC
Organism: Homo sapiens
Source: ICELLNET, subfamily

Members (46):
- ACKR1, ACKR2, ACKR4, CCL1, CCL11, CCL13, CCL14, CCL15, CCL16, CCL17, CCL18, CCL19, CCL2, CCL20, CCL21, CCL22, CCL23, CCL24, CCL25, CCL26, CCL27, CCL28, CCL3, CCL3L1, CCL4, CCL4L1, CCL5, CCL7, CCL8, CCR1, CCR10, CCR2, CCR3, CCR4, CCR5, CCR6, CCR7, CCR8, CCR9, CCRL2, CX3CR1, CXCR3, FPR2, HRH4, PITPNM3, RARRES2